(Gal)3 (GlcNAc)5 (LFuc)1 (Man)3 (Neu5Ac)3
KEGG glycan G00362

## Properties
Mass: 3026.8
Composition: (Gal)3 (GlcNAc)5 (LFuc)1 (Man)3 (Neu5Ac)3

## Cross-references
CCSD
:
2998
3001
4972
8039
9817
20553
23820
24936
31338
39410
41814
42627
45494
46972
GlyTouCan:
G58217PP
JCGGDB:
JCGG-STR008025

## References
Spellman MW et al. Carbohydrate structures of human tissue plasminogen activator expressed in Chinese hamster ovary cells. J Biol Chem 264:14100-11 (1989) PMID:2503511
